# C1b-C1c:*-C1c:C5a+C6a-C5a+C6a
KEGG reaction class RC00310 (atom-type changes at the reaction centre, the different atoms and the matched atoms)

[Substrate-product pairs]
  Oxaloacetate / 3-Oxalomalate

[Reactions]
  3-Oxalomalate <=> Oxaloacetate + Glyoxylate (R00477)
